Organism: Aspergillus nidulans NRRL 8112
Core enzymes: NRPS

Genes, in cluster order
- aniB (AMM63164.1; 875 aa, -): aconitase AniB
- aniC (AMM63170.1; 366 aa, -): isopropyl malate dehydrogenase AniC
- aniD (AMM63171.1; 379 aa, +): transaminase AniD
- aniE (AMM63167.1; 585 aa, +): isopropyl malate synthase AniE
- aniF (AMM63174.1; 329 aa, -): 2OG-Fe(II)-dependent dioxygenase AniF
- aniF2 (AMM63168.1; 535 aa, -): cytochrome P450 monooxygenase AniF2
- aniA (AMM63162.1; 7313 aa, +): nonribosomal peptide synthetase AniA
- aniG (AMM63172.1; 339 aa, +): 2OG-Fe(II)-dependent dioxygenase AniG
- aniH (AMM63169.1; 503 aa, +): cytochrome P450 monooxygenase AniH
- aniI (AMM63166.1; 559 aa, -): CoA ligase AniI
- aniJ (AMM63165.1; 660 aa, +): hypothetical protein AniJ
- aniK (AMM63173.1; 332 aa, -): 2OG-Fe(II)-dependent dioxygenase AniK
- aniL (AMM63163.1; 1478 aa, +): ABC transporter AniL

References: PMID 27502607, doi:10.1186/s12864-016-2885-x

The cluster makes echinocandin B (FunBGCs FBGC00079).